An enzyme

Reaction
- 2,5-diamino-6-(5-phospho-D-ribosylamino)pyrimidin-4(3H)-one = 7,8-dihydroneopterin 3'-phosphate + H2O

Reactions in KEGG
- 2,5-Diamino-6-(5-phospho-D-ribosylamino)pyrimidin-4(3H)-one <=> Dihydroneopterin phosphate + H2O (R11072)

Substrates
- 2,5-diamino-6-(5-phospho-D-ribosylamino)pyrimidin-4(3H)-one

Products
- 7,8-dihydroneopterin 3'-phosphate; H2O

Pathways
- Folate biosynthesis (map00790)
- Metabolic pathways (map01100)

Name of this enzyme: 2,5-diamino-6-(5-phospho-D-ribosylamino)pyrimidin-4(3H)-one isomerase/dehydratase
EC 4.2.1.160
Class: Lyases > Carbon-oxygen lyases > Hydro-lyases
Systematic name: 2,5-diamino-6-(5-phospho-D-ribosylamino)pyrimidin-4(3H)-one cyclohydrolase

Comment
- The enzyme participates in a folate biosynthesis pathway in Chlamydia.

Orthologs
- 2,5-diamino-6-(5-phospho-D-ribosylamino)pyrimidin-4(3H)-one isomerase/dehydratase (trpF, K22100)

History
- EC 4.2.1.160 created 2015

References
- Adams NE et al. Promiscuous and adaptable enzymes fill "holes" in the tetrahydrofolate pathway in Chlamydia species. MBio 5:e01378-14 (2014) PMID:25006229
